JUN (jun proto-oncogene)
Signalling relations curated in SPIKE. Organism: Homo sapiens.

Member of: JUN (family); AP-1_II (complex)
Upstream: PRKN inhibits (-) JUN by ubiquitination [Morris 2010, PMID 20418918]
Upstream: MYC inhibits (-) JUN by transcription regulation. MYC putative target genes [Zeller 2006, PMID 17093053]
Upstream: COPS5 activates (+) JUN by physical interaction [Wei 2008, PMID 18926707]
Upstream: MAPK8 activates (+) JUN by phosphorylation. JNK (c-Jun N-terminal Kinase) phosphorylates several transcription factors including c-Jun after translocation to the nucleus.Generated from reactome catalysis protein_kinase_activity_of_JNK_P__cytosol_ and reaction Phosphorylation of c-Jun by Phospho-JNK [Yu 2000, PMID 10617656] [Dennler, S 2000, PMID 10871633] [Satoh 1992, PMID 1460037] [Ip, YT 1998, PMID 9561845] [Oltmanns 2003, PMID 12871843] [Crawley 1997, PMID 9169478]
Upstream: ABL1 activates (+) JUN by phosphorylation [Colicelli 2010, PMID 20841568] [Barila 2000, PMID 10637231]
Upstream: AR activates (+) JUN by transcription regulation [Massie 2007, PMID 17721441]
Upstream: BLVRA activates (+) JUN by transcription regulation [Lerner-Marmarosh 2005, PMID 15870194]
Upstream: FBXW7 inhibits (-) JUN by ubiquitination [Arbyn 2009, PMID 18930588]
Upstream: JNK activates (+) JUN by phosphorylation [Harper SJ 2001, PMID 11369511]
Downstream: JUN activates (+) PPM1D by transcription regulation [Song 2010, PMID 20093361]
Downstream: JUN activates (+) the regulation of AKR1B1 by NFAT5 by transcription regulation, acting on NFAT5 [Irarrazabal 2008, PMID 18056707]
Downstream: JUN activates (+) LEF/TCF-BETA CATENIN by physical interaction, acting on CTNNB1 [Gan 2008, PMID 18347071]
Downstream: JUN activates (+) CGA [Xie 2005, PMID 15961508]
Interacts with: SMAD4 [PMID 10220381]; SMAD3 [PMID 9732876]; PER3 [PMID 18382288]; HSP90AA1 (Y2H) [PMID 20936779]; KMT2C (Y2H) [PMID 20936779]; APLP2 (Y2H) [PMID 20936779]; BCL3 (IP) [PMID 16713569]; ATF3 [PMID 10327051]; ATF4 (Y2H) [PMID 20936779]; ATF2 [PMID 1827203, 1828107, 10327051]; FOS [PMID 8397339, 8617242]; CITED1 [PMID 10327051]; DVL2 [PMID 18347071]; COPS5 (IP) [PMID 16713569]; AR (IP) [PMID 11518798, 16713569]; NCOA1 (IP) [PMID 16713569]; PIN1 (IP) [PMID 16713569]; MAPK9 (Y2H) [PMID 17145710, 19527717]; MAPK8 (IP) [PMID 16713569, 19527717]; MAPK10 [PMID 19527717]; MACF1 (Y2H) [PMID 20936779]; NR3C1 (IP) [PMID 16713569]; BRCA1 (IP) [PMID 16713569]; RARA [PMID 1648728]; RARB [PMID 1648728]
Interacts with: RARG [PMID 1648728]; RELA (IP) [PMID 16713569]; UBE2I (IP) [PMID 16713569]; UBC (Y2H) [PMID 20936779]; ESR1 (IP) [PMID 16713569]; COP1 [PMID 12615916]; ARRB1 (Y2H) [PMID 20936779]; CREBBP (IP) [PMID 16713569]; SPIB [PMID 10196196]; STAT3 (IP) [PMID 10490649, 16713569]; SP1 (IP) [PMID 10973489, 16713569]; DDX21 [PMID 11823437]; NFE2L2 [PMID 9872330]; NFIA [PMID 16928756]; HHEX [PMID 11551904]; TBP (IP) [PMID 16713569]; MYOD1 (IP) [PMID 16713569]; TAF1 (IP) [PMID 16713569]; EDF1 (Y2H) [PMID 17145710]